# Immunoglobulin like domain containing
Organism: Homo sapiens
Source: HGNC, mainclass

Members (99):
1. A1BG, ADAMTSL3, ADGRA2, ADGRF5, AMIGO2, AMIGO3, BTLA, CCDC141, CD160, CD19, CD200, CD244, CD47, CD84, CD96, CILP, CILP2, CNTFR, CSF1R, FCAR, FCER1A, FCGR1A, FCGR1BP, FCGR2A, FCGR2B, FCGR2C, FCGR3A, FCGR3B, FCMR, FCRL1, FCRL2, FCRL3, FCRL4, FCRL5, FCRL6, FCRLA, FCRLB, FLT3, GP6, GPA33, ICAM1, ICAM2, ICAM3, ICAM4, ICAM5, IGSF1, IGSF23, IL11RA, IL12B, IL18BP
2. IL18R1, IL18RAP, IL1R2, IL1RAP, IL1RAPL2, IL1RL2, IL6R, ISLR2, KIT, LAG3, LAIR1, LAIR2, LEPR, LSR, LY9, MADCAM1, MALT1, MILR1, MMP23B, MUSK, NCR1, NTRK1, OSCAR, PDCD1LG2, PECAM1, PTPRK, PTPRT, SEMA3A, SEMA3B, SEMA3E, SEMA3F, SEMA3G, SEMA4C, SEMA4D, SEMA4G, SEMA7A, SIGIRR, SLAMF1, SLAMF8, TARM1, TEK, THY1, TIE1, TMEM81, TMIGD2, VSIG10L, VSTM1, ZPBP, ZPBP2